EC 2.7.7.51: adenylylsulfate-ammonia adenylyltransferase (BRENDA)
Reaction: adenylyl sulfate + NH3 = adenosine 5'-phosphoramidate + sulfate
Class: Transferases > Transferring phosphorus-containing groups > Nucleotidyltransferases
Synonyms: adenylyl sulfate:ammonia adenylyl transferase, adenylyltransferase, adenylylsulfate-ammonia, APSAT, diadenosine triphosphate hydrolase, Fhit, Fragile histidine triad protein
MetaCyc pathways: adenosine 5'-phosphoramidate biosynthesis

Frankhauser, H.; Schiff, J.A. Further purification and properties of adenylyl sulfate (APS): ammonia adenylyl transferase (APSAT) from Chlorella (1979), Plant Physiol., 65S, 17.
Organisms: Chlorella sp.
Substrates and products: adenylylsulfate + NH3 -> adenosine 5'-phosphoramidate + sulfate (a large variety of ammonia analogs such as amines, amides etc. can not replace ammonia)
KM: 0.82 mM for adenylylsulfate (pH 8.8); 10 mM for ammonia (pH 8.8)
Subunits: trimer (1 * 26000 + 1 * 21000 + 1 * 17000, SDS-PAGE)
Molecular weight: 17000 Da (1 * 26000 + 1 * 21000 + 1 * 17000, SDS-PAGE); 21000 Da (1 * 26000 + 1 * 21000 + 1 * 17000, SDS-PAGE); 26000 Da (1 * 26000 + 1 * 21000 + 1 * 17000, SDS-PAGE); 60000-65000 Da (PAGE)
pH optimum: 8.8
pI: 4.2

Frankhauser, H.; Garber, L.; Schiff, J.A. Adenylyl sulfate (APS): ammonia adenylyl transferase (APSAT) forming adenosine 5'phosphoamidate (APA) from APS and ammonia (1979), Plant Physiol., 63S, 162.
Organisms: Embryophyta, Microorganisms
Substrates and products: adenylylsulfate + NH3 -> adenosine 5'-phosphoramidate + sulfate [Embryophyta, Microorganisms]

Frankhauser, H.; Schiff, J.A.; Garber, L.J.; Saidha, T. Adenylylsulfate-ammonia adenylyltransferase from Chlorella (1987), Methods Enzymol., 143, 354-361.
Organisms: Auxenochlorella pyrenoidosa, Dictyostelium discoideum, Escherichia coli, Euglena sp., Hordeum vulgare, Spinacia oleracea
Natural substrates and products: adenylylsulfate + NH3 -> adenosine 5'-phosphoramidate + sulfate (the product adenosine 5'-phosphoramidate replaces AMP as an activator of phosphorylase b, threonine dehydratase and adenylate cyclase) [Escherichia coli, Hordeum vulgare, Spinacia oleracea, Dictyostelium discoideum, Auxenochlorella pyrenoidosa, Euglena sp.]
Substrates and products: adenylylsulfate + NH3 -> adenosine 5'-phosphoramidate + sulfate (very high specificity for the adenylylsulfate and ammonia) [Escherichia coli, Hordeum vulgare, Spinacia oleracea, Dictyostelium discoideum, Auxenochlorella pyrenoidosa, Euglena sp.]
KM: 0.82 mM for adenylylsulfate [Auxenochlorella pyrenoidosa]; 10 mM for ammonia [Auxenochlorella pyrenoidosa]
Subunits: trimer (1 * 26000 + 1 * 21000 + 1 * 17000, SDS-PAGE) [Auxenochlorella pyrenoidosa]
Molecular weight: 17000 Da (1 * 26000 + 1 * 21000 + 1 * 17000, SDS-PAGE) [Auxenochlorella pyrenoidosa]; 21000 Da (1 * 26000 + 1 * 21000 + 1 * 17000, SDS-PAGE) [Auxenochlorella pyrenoidosa]; 26000 Da (1 * 26000 + 1 * 21000 + 1 * 17000, SDS-PAGE) [Auxenochlorella pyrenoidosa]; 60000-65000 Da (PAGE) [Auxenochlorella pyrenoidosa]
pH optimum: 8.8 [Auxenochlorella pyrenoidosa]
Temperature optimum: 30 °C (assay at) [Auxenochlorella pyrenoidosa]

Frankhauser, H.; Schiff, J.A.; Garber, L.J. Purification and properties of adenylyl sulphate:ammonia adenylyltransferase from Chlorella catalysing the formation of adenosine 5 -phosphoramidate from adenosine 5 -phosphosulphate and ammonia (1981), Biochem. J., 195, 545-560.
Organisms: Auxenochlorella pyrenoidosa, Dictyostelium discoideum, Escherichia coli, Euglena gracilis var. bacillaris, Hordeum vulgare, Spinacia oleracea
Substrates and products: adenylylsulfate + NH3 -> adenosine 5'-phosphoramidate + sulfate [Escherichia coli, Hordeum vulgare, Spinacia oleracea, Dictyostelium discoideum, Auxenochlorella pyrenoidosa, Euglena gracilis var. bacillaris]
KM: 0.82 mM for adenylylsulfate [Auxenochlorella pyrenoidosa]; 10 mM for ammonia [Auxenochlorella pyrenoidosa]
Subunits: trimer (1 * 26000 + 1 * 21000 + 1 * 17000, SDS-PAGE) [Auxenochlorella pyrenoidosa]
Molecular weight: 17000 Da (1 * 26000 + 1 * 21000 + 1 * 17000, SDS-PAGE) [Auxenochlorella pyrenoidosa]; 21000 Da (1 * 26000 + 1 * 21000 + 1 * 17000, SDS-PAGE) [Auxenochlorella pyrenoidosa]; 26000 Da (1 * 26000 + 1 * 21000 + 1 * 17000, SDS-PAGE) [Auxenochlorella pyrenoidosa]; 60000-65000 Da (PAGE) [Auxenochlorella pyrenoidosa]
pH optimum: 8.8 [Auxenochlorella pyrenoidosa]
Temperature optimum: 30 °C (assay at) [Auxenochlorella pyrenoidosa]

Wojdyla-Mamori, A.M.; Guranowski, A. Adenylylsulfate-ammonia adenylyltransferase activity is another inherent property of Fhit proteins (2015), Biosci. Rep., 35, e00235.
Organisms: Homo sapiens
Protein: FHIT (O00298) (cf. EC 3.6.1.29)
Substrates and products: adenosine 5'-phosphorofluoridate + NH3 -> adenosine 5'-phosphoramidate + F-; adenosine 5'-phosphosulfate + NH3 -> adenosine 5'-phosphoramidate + SO42- + H+; ApppA + NH3 -> adenosine 5'-phosphoramidate + ppA; cytidine 5'-phosphosulfate + NH3 -> cytidine 5'-phosphoramidate + SO42- + H+ (91% of the rate with adenosine 5'-phosphosulfate); guanosine 5'-phosphosulfate + NH3 -> guanosine 5'-phosphoramidate + SO42- + H+ (47% of the rate with adenosine 5'-phosphosulfate); enzyme catalyses ammonolysis of adenosine 5'-phosphosulfate, which results in the formation of adenosine 5'-phosphoramidate. The mechanism for Fhit-catalysed ammonolysis of these substrates most probably involves attack by NH3 on the covalent histidine-bound enzyme-nucleosidyl intermediate. No substrate: adenosine 5'-phosphosulfate-3-phosphate; uridine 5'-phosphosulfate + NH3 -> uridine 5'-phosphoramidate + SO42- + H+ (56% of the rate with adenosine 5'-phosphosulfate)
KM: 1.6 mM for adenosine 5'-phosphorofluoridate (pH 10.6, 30°C); 2.4 mM for adenosine 5'-phosphosulfate (pH 10.6, 30°C); 60 mM for NH3 (cosubstrate adenosine 5'-phosphorofluoridate, pH 10.6, 30°C)
Names used: diadenosine triphosphate hydrolase; Fhit; Fragile histidine triad protein